Organism: Homo sapiens

Regulation collected from pathway and interaction resources:
TANK (TRAF family member-associated NF-kappa-B activator) activates [this gene product] [SIGNOR; PMID 26521044]
AR (Androgen receptor) regulates transcription of [this gene product] [HTRIdb; PMID 20610535]
Binding partners, no direction known: CD28 [HPRD, Lit-BM-17; PMID 11123293]

Intercellular roles and location: intracellular

Target: DUSP14
Identifier: O95147
Protein name: Dual specificity protein phosphatase 14